Organism: Clostridium beijerinckii (strain ATCC 51743 / NCIMB 8052) (Clostridium acetobutylicum)

Sub-pathway: L-isoleucine from 2-oxobutanoate
Step 2 of 4: Ketol-acid reductoisomerase (NADP(+)), gene ilvC (Cbei_0218), UniProt A6LPX8, EC 1.1.1.86
  (2R)-2,3-dihydroxy-3-methylbutanoate + NADP(+) = (2S)-2-acetolactate + NADPH + H(+) [RHEA:22068]
  (2R,3R)-2,3-dihydroxy-3-methylpentanoate + NADP(+) = (S)-2-ethyl-2-hydroxy-3-oxobutanoate + NADPH + H(+) [RHEA:13493]
  Cofactors: Mg(2+)
  Function: Involved in the biosynthesis of branched-chain amino acids (BCAA). Catalyzes an alkyl-migration followed by a ketol-acid reduction of (S)-2-acetolactate (S2AL) to yield (R)-2,3-dihydroxy-isovalerate. In the isomerase reaction, S2AL is rearranged via a Mg-dependent methyl migration to produce 3-hydroxy-3-methyl-2-ketobutyrate (HMKB). In the reductase reaction, this 2-ketoacid undergoes a metal-dependent reduction by NADPH to yield (R)-2,3-dihydroxy-isovalerate.
  Evidence for the pathway: by sequence model
Step 3 of 4: Dihydroxy-acid dehydratase, gene ilvD (Cbei_1510), UniProt A6LTK6, EC 4.2.1.9
  (2R)-2,3-dihydroxy-3-methylbutanoate => 3-methyl-2-oxobutanoate + H2O [RHEA:24809]
  (2R,3R)-2,3-dihydroxy-3-methylpentanoate => (S)-3-methyl-2-oxopentanoate + H2O [RHEA:27694]
  Cofactors: [2Fe-2S] cluster, Mg(2+)
  Function: Functions in the biosynthesis of branched-chain amino acids. Catalyzes the dehydration of (2R,3R)-2,3-dihydroxy-3-methylpentanoate (2,3-dihydroxy-3-methylvalerate) into 2-oxo-3-methylpentanoate (2-oxo-3-methylvalerate) and of (2R)-2,3-dihydroxy-3-methylbutanoate (2,3-dihydroxyisovalerate) into 2-oxo-3-methylbutanoate (2-oxoisovalerate), the penultimate precursor to L-isoleucine and L-valine, respectively.
  Evidence for the pathway: by sequence model

Pathway: L-isoleucine biosynthesis (amino-acid biosynthesis) in Clostridium beijerinckii (strain ATCC 51743 / NCIMB 8052) (Clostridium acetobutylicum).
